Pathway figure: Cholesterol in membrane organization during neutrophil polarization and migration
Paper: Plasma Membrane Organization Is Essential for Balancing Competing Pseudopod- and Uropod-promoting Signals during Neutrophil Polarization and Migration. Stéphane Bodin, et al. Mol Biol Cell. 2005 Dec;16(12):5773-5783. PMC1289420, F7
Possible Homo sapiens genes, matched automatically to the figure's text: FPR1, GNA12, GNA13, RHOA, PIK3CA, PIK3CB, PIK3CD, PIK3CG, PIK3R3, PIK3R4, PIK3R5, PIK3R6, PIK3R1, PIK3R2, GNAO1, GNAI1, GNAI2, GNAI3, GNAT1, GNAT2, GNAT3, GNAZ

Caption: A model for the role of cholesterol in membrane organization during neutrophil polarization and migration. During polarization and migration (top diagram), activation of the fMLP-receptor at the front stimulates the Gi/PI3-K pathway (red), which promotes actin polymerization and protrusion. Receptor activation at the rear stimulates the G12/13/RhoA pathway (green), which promotes actin-myosin contraction. These pathways segregate and are maintained at opposite poles of the cell in part via mutual negative feedback pathways (dotted red and green lines; ). Cholesterol is critical for the formation of membrane domains that enable the spatial segregation of signaling pathways to the front and rear of cells. Cholesterol may directly influence the activation of signaling proteins involved in the Gi/PI3-K pathway and inhibit lateral diffusion of D3-PIs. Cholesterol may also down-regulate the Gi/PI3-K pathway in the uropod, inhibiting negative feedback on the RhoA pathway and promoting uropod formation. In response to cholesterol depletion by MβCD (bottom diagram), activation of the Gi/PI3-K pathway (red) is enhanced, leading to D3-PI accumulation over the entire plasma membrane, and to actin polymerization and the formation of multiple protrusions. This in turn enhances negative feedback on the RhoA pathway (green), inhibiting uropod function.
